A drug

## Properties
Formula: C37H41N2O6. 5H2O. HCl. Cl
Exact mass: 770.2948
Mol weight: 771.72

## Efficacy
Neuromuscular blocking agent

## Targets
CHRN (muscle type)

## Pathways of the targets
Neuroactive ligand-receptor interaction (hsa04080)

## Interactions
Drug interaction

## Class
Musculo-skeletal system agent
DG02029  Muscle relaxant
DG01696  Peripherally-acting muscle relaxant
DG03117  Nondepolarizing neuromuscular blocking agent
DG01740  Curare alkaloid

Name of this drug: Tubocurarine chloride (USP)
KEGG drug D02207
Also called: Tubocurarine chloride hydrate (JAN)

## Classification
Anatomical Therapeutic Chemical (ATC) classification > M MUSCULO-SKELETAL SYSTEM > M03 MUSCLE RELAXANTS > M03A MUSCLE RELAXANTS, PERIPHERALLY ACTING AGENTS > M03AA Curare alkaloids > M03AA02 Tubocurarine
Drug groups > Musculo-skeletal system agent > DG02029  Muscle relaxant > DG01696  Peripherally-acting muscle relaxant > DG03117  Nondepolarizing neuromuscular blocking agent > DG00767  Tubocurarine
Drug groups > Musculo-skeletal system agent > DG01740  Curare alkaloid > DG00767  Tubocurarine
Target-based classification of drugs > Ion channels > Ligand-gated ion channels > Acetylcholine (nicotinic) > CHRN (neuronal type)

## Comment
ATC code: M03AA02
Chemical structure group: DG00767

## Cross-references
CAS: 6989-98-6
PubChem: 7849267
LigandBox: D02207
